Pathway figure: Regulation of the gut microbiome on ferroptosis in cardiovascular degenerative diseases
Paper: Interactions between the gut microbiome and ferroptosis in degenerative diseases: Novel mechanisms and potential therapeutic strategies. Yue Chen, et al. Acta Pharm Sin B. 2026 May;16(5). PMC13198246, F3
Text mining of the figure suggests these Homo sapiens genes: METTL3, SLC7A11, LDHA, GPX4, ACSL4, ATF3

Caption: The regulation of the gut microbiome on ferroptosis in cardiovascular degenerative diseases. SCFAs inhibited the expression of ATF3 and reduced iron overload, thereby mitigating lipid peroxidation and ferroptosis in cardiomyocytes. Butyrate promoted the transcriptional activation of NRF2 through P300, protecting against endothelial dysfunction. In contrast, TMAO inhibited the NRF2–GPX4 pathway, leading to enhanced neointimal hyperplasia and advanced plaque formation. Additionally, drugs such as dapagliflozin, canagliflozin, atorvastatin, and nicorandil alleviated the progression of cardiovascular degenerative diseases through their effects on gut metabolites and ferroptosis. Created in https://BioRender.com
